# BCL2L11
Type: protein
Organism: Homo sapiens
Identifier: O43521
Protein name: Bcl-2-like protein 11

Targets:
1. BCL2L11 up-regulates Apoptosis (phenotype) (indirect). PMID 17960585
2. BCL2L11 up-regulates BAK1 by binding. PMID 22492984
3. BCL2L11 up-regulates the activity of BAX by binding. PMID 22492984, PMID 11997495, PMID 17289999, PMID 12242151
4. BCL2L11 down-regulates the activity of BCL2 by binding. PMID 15694340, PMID 18498746
5. BCL2L11 down-regulates BCL2 by binding. PMID 15694340
6. BCL2L11 down-regulates the activity of BCL2L1 by binding. PMID 18498746
7. BCL2L11 down-regulates BCL2L1 by binding. PMID 15694340
8. BCL2L11 down-regulates BCL2L2 by binding. PMID 15694340